bone marrow proteoglycan
KEGG ortholog K10786
Symbol: PRG2, MBP

Pathways:
* Asthma (map05310)

Functional classification:
* KEGG Orthology (KO) > Brite Hierarchies > Protein families: metabolism > Peptidases and inhibitors
* KEGG Orthology (KO) > Brite Hierarchies > Protein families: signaling and cellular processes > Lectins
* Peptidases and inhibitors > Peptidase inhibitors > Family I63
* Lectins > C-Type lectins > Others

Genes in model organisms:
* Homo sapiens (human): PRG2
* Mus musculus (house mouse): Prg2
* Rattus norvegicus (rat): Prg2

References:
* Barker RL et al. Acidic precursor revealed in human eosinophil granule major basic protein cDNA. J Exp Med 168:1493-8 (1988) PMID:3171483
